NG-Nitroarginine Methyl Ester
Homo sapiens, Comparative Toxicogenomics Database, MeSH D019331

NG-Nitroarginine Methyl Ester results in decreased expression of protein:
- NOS3 (PMID 28624453)

Interactions in context:
- NG-Nitroarginine Methyl Ester inhibits the reaction [Folic Acid inhibits the reaction [cobaltous chloride results in increased expression of HIF1A protein]] (PMID 28624453)
- NG-Nitroarginine Methyl Ester inhibits the reaction [Dibutyl Phthalate results in increased activity of MMP2 protein] (PMID 38944327)
- [Folic Acid co-treated with NG-Nitroarginine Methyl Ester] results in decreased expression of NOS3 protein (PMID 28624453)
- NG-Nitroarginine Methyl Ester inhibits the reaction [Folic Acid inhibits the reaction [cobaltous chloride results in increased expression of PTGS2 mRNA]] (PMID 28624453)
- NG-Nitroarginine Methyl Ester inhibits the reaction [Folic Acid inhibits the reaction [cobaltous chloride results in increased expression of PTGS2 protein]] (PMID 28624453)
- [NG-Nitroarginine Methyl Ester co-treated with TNF protein] results in increased secretion of VWF protein (PMID 34678311)

Effects on cell and tissue processes:
- [9,10-phenanthrenequinone co-treated with NG-Nitroarginine Methyl Ester] results in decreased cellular metabolic process, in Brain, Microvessels, Endothelial Cells (PMID 34391839)
- NG-Nitroarginine Methyl Ester inhibits the reaction [Dibutyl Phthalate results in increased endothelial tube formation], in Endothelial Cells, Cell Line (PMID 36089060)
- NG-Nitroarginine Methyl Ester inhibits the reaction [Bradykinin results in increased nitric oxide biosynthetic process], in Endothelial Progenitor Cells, Human Umbilical Vein Endothelial Cells (PMID 24839774)
- NG-Nitroarginine Methyl Ester inhibits the reaction [Folic Acid inhibits the reaction [[cobaltous chloride affects nitric oxide metabolic process] which results in decreased abundance of Nitric Oxide]], in Human Umbilical Vein Endothelial Cells (PMID 28624453)
- NG-Nitroarginine Methyl Ester inhibits the reaction [bisphenol A results in increased positive regulation of nitric oxide biosynthetic process], in Endothelial Cells, Hybrid Cells (PMID 32559890)
- NG-Nitroarginine Methyl Ester inhibits the reaction [Folic Acid inhibits the reaction [[cobaltous chloride affects prostaglandin metabolic process] which results in increased abundance of Dinoprostone]], in Human Umbilical Vein Endothelial Cells (PMID 28624453)
- NG-Nitroarginine Methyl Ester inhibits the reaction [Dibutyl Phthalate results in increased wound healing, spreading of cells], in Endothelial Cells, Cell Line (PMID 38944327)
